Diterpenes, Kaurane
Rattus norvegicus, Comparative Toxicogenomics Database, MeSH D045786

Effects on cell and tissue processes:
- [Plant Extracts affects metabolic process] which results in increased abundance of Diterpenes, Kaurane, in Serum (PMID 34089294)
